Pathogenesis of sepsis: endotoxin signalling pathway
Sepsis in cirrhosis: report on the 7th meeting of the International Ascites Club. F Wong, et al. Gut. 2005 May;54(5):718-725. PMC1774473, F1

Pathogenesis of sepsis: endotoxin signalling pathway. IL, interleukin, LPS, lipopolysaccharides, LP, lipopeptides, MAP-k, mitogen activated protein kinase, NFκB, nuclear factor κB; PGN, peptidoglycan; TLR, toll-like receptors; TNF-α, tumour necrosis factor α. Flash points represent changes that occur in cirrhosis that make them more susceptible to the development of infection.

Candidate Homo sapiens genes, from OCR of the figure and alias matching: TLR4, IRF6, TNF, IL6, IL1B, TLR2, NFKB1, RELA, RELB, REL, NFKB2, SPG7, MAPK1, MAPK3, MAPK11, MAPK12, MAPK13, MAPK14, MAPK8, MAPK9, MAPK10
